# MRN complex-interacting protein
KEGG ortholog K28623
Symbol: MRNIP

Genes in model organisms
* Homo sapiens (human): MRNIP
* Drosophila melanogaster (fruit fly): 3L:<16105852..>16106428 CG43295
* Arabidopsis thaliana (thale cress): AT1G71760
* Rattus norvegicus (rat): Mrnip
* Oryza sativa japonica (Japanese rice): 4325582
